Organism: Paracoccus denitrificans PD1222
Source: RegPrecise 3
Regulator type: Transcription factor
Regulation mode: repressor
Size: 1 genes in 1 operons
Method: comparative genomics reconstruction; positions are relative to the first gene's start codon

Regulated operons:
- nrdJ. Site: CCACCAGATCTTGTGT at -168 (score 5). Genes: nrdJ (Pden_1384): Ribonucleotide reductase of class II (coenzyme B12-dependent) (EC 1.17.4.1).

Regulon: NrdR regulon
Biological process: Deoxyribonucleotide biosynthesis
Effector: Deoxyribonucleotides
Regulator family: NrdR
Regulator locus tag: Pden_1562
Regulog: NrdR - Rhodobacterales
